transient receptor potential cation channel subfamily V member 1
KEGG ortholog K05222
Symbol: TRPV1

## Pathways
  Neuroactive ligand-receptor interaction (map04080)
  Inflammatory mediator regulation of TRP channels (map04750)

## Functional classification
  KEGG Orthology (KO) > Brite Hierarchies > Protein families: signaling and cellular processes > Ion channels
  Ion channels > Voltage-gated cation channels > Transient receptor potential channel (TRP)

## Genes in model organisms
  Homo sapiens (human): TRPV1
  Mus musculus (house mouse): Trpv1
  Rattus norvegicus (rat): Trpv1
  Danio rerio (zebrafish): trpv1

## Cross-references
  GO: 0005262
  TC: 1.A.4.2.1 1.A.4.2.2 1.A.4.2.13

## References
  Hayes P et al. Cloning and functional expression of a human orthologue of rat vanilloid receptor-1. Pain 88:205-15 (2000) doi:10.1016/S0304-3959(00)00353-5
